SBML model, repository idlip/cg-pipeline: Cholesterol biosynthesis (part 1 of 2)

Organism: Homo sapiens
Publication: PMID 11969204, PMID 12668600, PMID 3524618, PMID 1390320, PMID 16054061
Annotated as: Reactome R-HSA-191273, GO:0006695

Cholesterol is synthesized de novo from acetyl CoA. The overall synthetic process is outlined in the attached illustration. Enzymes whose regulation plays a major role in determining the rate of cholesterol synthesis in the body are highlighted in red, and connections to other metabolic processes are indicated. The transformation of zymosterol into cholesterol can follow either of routes, one in which reduction of the double bond in the isooctyl side chain is the final step (cholesterol synthesis via desmosterol, also known as the Bloch pathway) and one in which this reduction is the first step (cholesterol biosynthesis via lathosterol, also known as the Kandutsch-Russell pathway). The former pathway is prominent in the liver and many other tissues while the latter is prominent in skin, where it may serve as the source of the 7-dehydrocholesterol that is the starting point for the synthesis of D vitamins. Defects in several of the enzymes involved in this process are associated with human disease and have provided useful insights into the regulatory roles of cholesterol and its synthetic intermediates in human development (Gaylor 2002; Herman 2003; Kandutsch and Russell 1960; Mitsche et al. 2015; Song et al. 2005).

Compartments: cytosol GO:0005829; endoplasmic reticulum membrane GO:0005789; nuclear envelope GO:0005635; plasma membrane GO:0005886; endoplasmic reticulum lumen GO:0005788

Species
- NBPs [cytosol]: symbol species_9717840; Reactome R-ALL-9717840. Derived from a Reactome DefinedSet. This is a list of alternative entities, any of which can perform the given function
- H+ [cytosol]: symbol species_70106; CHEBI:15378; Reactome R-ALL-70106. Derived from a Reactome SimpleEntity. This is a small compound
- MSMO1 [endoplasmic reticulum membrane]: symbol species_194648; UniProt Q15800 MSMO1; Reactome R-HSA-194648; Reactome R-MMU-194648; Reactome R-RNO-194648; Reactome R-CFA-194648; Reactome R-BTA-194648; Reactome R-SSC-194648; Reactome R-DRE-194648. Derived from a Reactome EntityWithAccessionedSequence. This is a protein
- LTHSOL [endoplasmic reticulum membrane]: symbol species_6807054; CHEBI:17168; Reactome R-ALL-6807054. Derived from a Reactome SimpleEntity. This is a small compound
- LAN [endoplasmic reticulum membrane]: symbol species_194634; CHEBI:16521; Reactome R-ALL-194634. Derived from a Reactome SimpleEntity. This is a small compound
- bHMG-CoA [cytosol]: symbol species_191374; CHEBI:43074; Reactome R-ALL-191374. Derived from a Reactome SimpleEntity. This is a small compound
- FAPP [cytosol]: symbol species_191385; CHEBI:175763; Reactome R-ALL-191385. Derived from a Reactome SimpleEntity. This is a small compound
- ZYMONE [endoplasmic reticulum membrane]: symbol species_194661; CHEBI:52386; Reactome R-ALL-194661. Derived from a Reactome SimpleEntity. This is a small compound
- 4,4DMCHtOL [endoplasmic reticulum membrane]: symbol species_194644; CHEBI:17813; Reactome R-ALL-194644. Derived from a Reactome SimpleEntity. This is a small compound
- IDI1 or 2 [cytosol]: symbol species_191397; Reactome R-HSA-191397; UniProt Q9BXS1 IDI2; UniProt Q13907 IDI1; CHEBI:18420; Reactome R-MMU-191397; Reactome R-RNO-191397; Reactome R-CFA-191397; Reactome R-BTA-191397. Derived from a Reactome Complex. Here is Reactomes nested structure for this complex: (Q9BXS1, Q13907, 18420). Reactome uses a nested structure for complexes, which cannot be fully represented in SBML Level 3 Version 1 core
- FDFT:Mg2+ [endoplasmic reticulum membrane]: symbol species_191320; Reactome R-HSA-191320; UniProt P37268 FDFT1; CHEBI:18420; Reactome R-MMU-191320; Reactome R-RNO-191320; Reactome R-CFA-191320; Reactome R-BTA-191320; Reactome R-SSC-191320. Derived from a Reactome Complex. Here is Reactomes nested structure for this complex: (P37268, 18420). Reactome uses a nested structure for complexes, which cannot be fully represented in SBML Level 3 Version 1 core
- CoA-SH [cytosol]: symbol species_76194; CHEBI:57287; Reactome R-ALL-76194. Derived from a Reactome SimpleEntity. This is a small compound
- SQLE:FAD [endoplasmic reticulum membrane]: symbol species_191413; Reactome R-HSA-191413; UniProt Q14534 SQLE; CHEBI:57692; Reactome R-MMU-191413; Reactome R-RNO-191413; Reactome R-CFA-191413; Reactome R-BTA-191413; Reactome R-SSC-191413. Derived from a Reactome Complex. Here is Reactomes nested structure for this complex: (Q14534, 57692). Reactome uses a nested structure for complexes, which cannot be fully represented in SBML Level 3 Version 1 core
- MVD dimer [cytosol]: symbol species_191341; Reactome R-HSA-191341; UniProt P53602 MVD; Reactome R-MMU-191341; Reactome R-RNO-191341; Reactome R-CFA-191341; Reactome R-BTA-191341; Reactome R-SSC-191341; Reactome R-DRE-191341. Derived from a Reactome Complex. Here is Reactomes nested structure for this complex: (2xP53602). Reactome uses a nested structure for complexes, which cannot be fully represented in SBML Level 3 Version 1 core
- ACA-CoA [cytosol]: symbol species_191293; CHEBI:57286; Reactome R-ALL-191293. Derived from a Reactome SimpleEntity. This is a small compound
- ACAT2 tetramer [cytosol]: symbol species_8848217; Reactome R-HSA-8848217; UniProt Q9BWD1 ACAT2; Reactome R-MMU-8848217; Reactome R-RNO-8848217; Reactome R-CFA-8848217; Reactome R-BTA-8848217; Reactome R-SSC-8848217; Reactome R-DRE-8848217. Derived from a Reactome Complex. Here is Reactomes nested structure for this complex: (4xQ9BWD1). Reactome uses a nested structure for complexes, which cannot be fully represented in SBML Level 3 Version 1 core
- HCOOH [cytosol]: symbol species_29460; CHEBI:15740; Reactome R-ALL-29460. Derived from a Reactome SimpleEntity. This is a small compound
- NADPH [cytosol]: symbol species_29364; CHEBI:57783; Reactome R-ALL-29364. Derived from a Reactome SimpleEntity. This is a small compound
- O2 [cytosol]: symbol species_29368; CHEBI:15379; Reactome R-ALL-29368. Derived from a Reactome SimpleEntity. This is a small compound
- 14DMLANOL [endoplasmic reticulum membrane]: symbol species_194633; CHEBI:18364; Reactome R-ALL-194633. Derived from a Reactome SimpleEntity. This is a small compound
- holo-FDPS dimer:NBPs [cytosol]: symbol species_9717836; Reactome R-HSA-9717836; UniProt P14324 FDPS; CHEBI:18420; Reactome R-MMU-9717836; Reactome R-RNO-9717836; Reactome R-CFA-9717836; Reactome R-SSC-9717836; Reactome R-DRE-9717836. Derived from a Reactome Complex. Here is Reactomes nested structure for this complex: (7259, 3141, 2xP14324, 3059, 6x18420, 3176, 3164, 3177). Reactome uses a nested structure for complexes, which cannot be fully represented in SBML Level 3 Version 1 core
- HMGCR dimer:statins [endoplasmic reticulum membrane]: symbol species_9705595; Reactome R-HSA-9705595; UniProt P04035 HMGCR; Reactome R-MMU-9705595; Reactome R-RNO-9705595; Reactome R-CFA-9705595; Reactome R-BTA-9705595; Reactome R-SSC-9705595; Reactome R-DRE-9705595. Derived from a Reactome Complex. Here is Reactomes nested structure for this complex: (2951, 2954, 2950, 2949, 3035, 2xP04035, 2xP04035, 2960, 2955, 2739, 2953). Reactome uses a nested structure for complexes, which cannot be fully represented in SBML Level 3 Version 1 core
- SQNE [cytosol]: symbol species_191269; CHEBI:15440; Reactome R-ALL-191269. Derived from a Reactome SimpleEntity. This is a small compound
- DHCR7 [endoplasmic reticulum membrane]: symbol species_196423; UniProt Q9UBM7 DHCR7; Reactome R-HSA-196423; Reactome R-MMU-196423; Reactome R-RNO-196423; Reactome R-CFA-196423; Reactome R-BTA-196423; Reactome R-SSC-196423; Reactome R-DRE-196423. Derived from a Reactome EntityWithAccessionedSequence. This is a protein
- MVA [cytosol]: symbol species_191424; CHEBI:36464; Reactome R-ALL-191424. Derived from a Reactome SimpleEntity. This is a small compound
- SQOX [cytosol]: symbol species_191309; CHEBI:15441; Reactome R-ALL-191309. Derived from a Reactome SimpleEntity. This is a small compound
- dh4MZYMOL [endoplasmic reticulum membrane]: symbol species_194667; CHEBI:50593; Reactome R-ALL-194667. Derived from a Reactome SimpleEntity. This is a small compound
- DMAPP [cytosol]: symbol species_191324; CHEBI:16057; Reactome R-ALL-191324. Derived from a Reactome SimpleEntity. This is a small compound
- 24,25-dhLAN [endoplasmic reticulum membrane]: symbol species_1130708; CHEBI:28113; Reactome R-ALL-1130708. Derived from a Reactome SimpleEntity. This is a small compound
- LSS [endoplasmic reticulum membrane]: symbol species_191371; UniProt P48449 LSS; Reactome R-HSA-191371; Reactome R-MMU-191371; Reactome R-RNO-191371; Reactome R-CFA-191371; Reactome R-BTA-191371; Reactome R-SSC-191371; Reactome R-DRE-191371. Derived from a Reactome EntityWithAccessionedSequence. This is a protein
- holo-GGPS1 hexamer [cytosol]: symbol species_981569; Reactome R-HSA-981569; UniProt O95749 GGPS1; CHEBI:18420; Reactome R-MMU-981569; Reactome R-RNO-981569; Reactome R-CFA-981569; Reactome R-BTA-981569; Reactome R-SSC-981569. Derived from a Reactome Complex. Here is Reactomes nested structure for this complex: (6xO95749, 18x18420). Reactome uses a nested structure for complexes, which cannot be fully represented in SBML Level 3 Version 1 core
- ZYMOL [endoplasmic reticulum membrane]: symbol species_194691; CHEBI:18252; Reactome R-ALL-194691. Derived from a Reactome SimpleEntity. This is a small compound
- SC5D [endoplasmic reticulum membrane]: symbol species_195662; UniProt O75845 SC5D; Reactome R-HSA-195662; Reactome R-MMU-195662; Reactome R-RNO-195662; Reactome R-CFA-195662; Reactome R-BTA-195662; Reactome R-SSC-195662; Reactome R-DRE-195662. Derived from a Reactome EntityWithAccessionedSequence. This is a protein
- Pi [cytosol]: symbol species_29372; CHEBI:43474; Reactome R-ALL-29372. Derived from a Reactome SimpleEntity. This is a small compound
- NAD+ [cytosol]: symbol species_29360; CHEBI:57540; Reactome R-ALL-29360. Derived from a Reactome SimpleEntity. This is a small compound
- EBP [endoplasmic reticulum membrane]: symbol species_195697; UniProt Q15125 EBP; Reactome R-HSA-195697; Reactome R-MMU-195697; Reactome R-RNO-195697; Reactome R-CFA-195697; Reactome R-BTA-195697; Reactome R-SSC-195697; Reactome R-DRE-195697. Derived from a Reactome EntityWithAccessionedSequence. This is a protein
- HSD17B7 [endoplasmic reticulum membrane]: symbol species_3006223; UniProt P56937 HSD17B7; Reactome R-HSA-3006223; Reactome R-MMU-3006223; Reactome R-RNO-3006223; Reactome R-CFA-3006223; Reactome R-BTA-3006223; Reactome R-SSC-3006223; Reactome R-DRE-3006223. Derived from a Reactome EntityWithAccessionedSequence. This is a protein
- LBR [nuclear envelope]: symbol species_194637; UniProt Q14739 LBR; Reactome R-HSA-194637; Reactome R-MMU-194637; Reactome R-RNO-194637; Reactome R-CFA-194637; Reactome R-BTA-194637; Reactome R-SSC-194637; Reactome R-DRE-194637. Derived from a Reactome EntityWithAccessionedSequence. This is a protein
- 14DMLANOL [nuclear envelope]: symbol species_194704; CHEBI:18364; Reactome R-ALL-194704. Derived from a Reactome SimpleEntity. This is a small compound
- DESMOL [endoplasmic reticulum membrane]: symbol species_196420; CHEBI:17737; Reactome R-ALL-196420. Derived from a Reactome SimpleEntity. This is a small compound
- HMGCR dimer [endoplasmic reticulum membrane]: symbol species_191277; Reactome R-HSA-191277; UniProt P04035 HMGCR; Reactome R-MMU-191277; Reactome R-RNO-191277; Reactome R-CFA-191277; Reactome R-BTA-191277; Reactome R-SSC-191277; Reactome R-DRE-191277. Derived from a Reactome Complex. Here is Reactomes nested structure for this complex: (2xP04035, 2xP04035). Reactome uses a nested structure for complexes, which cannot be fully represented in SBML Level 3 Version 1 core
- holo-FDPS dimer [cytosol]: symbol species_981570; Reactome R-HSA-981570; UniProt P14324 FDPS; CHEBI:18420; Reactome R-MMU-981570; Reactome R-RNO-981570; Reactome R-CFA-981570; Reactome R-SSC-981570; Reactome R-DRE-981570. Derived from a Reactome Complex. Here is Reactomes nested structure for this complex: (2xP14324, 6x18420). Reactome uses a nested structure for complexes, which cannot be fully represented in SBML Level 3 Version 1 core
- NADP+ [nuclear envelope]: symbol species_194668; CHEBI:18009; Reactome R-ALL-194668. Derived from a Reactome SimpleEntity. This is a small compound
- H2O [cytosol]: symbol species_29356; CHEBI:15377; Reactome R-ALL-29356. Derived from a Reactome SimpleEntity. This is a small compound
- ARV1 [endoplasmic reticulum membrane]: symbol species_5216144; UniProt Q9H2C2 ARV1; Reactome R-HSA-5216144; Reactome R-MMU-5216144; Reactome R-RNO-5216144; Reactome R-CFA-5216144; Reactome R-BTA-5216144; Reactome R-SSC-5216144; Reactome R-DRE-5216144. Derived from a Reactome EntityWithAccessionedSequence. This is a protein
- 7dhDESOL [endoplasmic reticulum membrane]: symbol species_195655; CHEBI:27910; Reactome R-ALL-195655. Derived from a Reactome SimpleEntity. This is a small compound
- ZYMSTNL [endoplasmic reticulum membrane]: symbol species_6807048; CHEBI:16608; Reactome R-ALL-6807048. Derived from a Reactome SimpleEntity. This is a small compound
- CHOL [plasma membrane]: symbol species_171095; CHEBI:16113; Reactome R-ALL-171095. Derived from a Reactome SimpleEntity. This is a small compound
- PSQPP [cytosol]: symbol species_191265; CHEBI:15442; Reactome R-ALL-191265. Derived from a Reactome SimpleEntity. This is a small compound
- H+ [nuclear envelope]: symbol species_194688; CHEBI:15378; Reactome R-ALL-194688. Derived from a Reactome SimpleEntity. This is a small compound
- ADP [cytosol]: symbol species_29370; CHEBI:456216; Reactome R-ALL-29370. Derived from a Reactome SimpleEntity. This is a small compound
- PLPP6 [plasma membrane]: symbol species_8952144; UniProt Q8IY26 PLPP6; Reactome R-HSA-8952144; Reactome R-MMU-8952144; Reactome R-RNO-8952144; Reactome R-CFA-8952144; Reactome R-BTA-8952144; Reactome R-SSC-8952144; Reactome R-DRE-8952144. Derived from a Reactome EntityWithAccessionedSequence. This is a protein
- CHdOL [endoplasmic reticulum membrane]: symbol species_195691; CHEBI:16290; Reactome R-ALL-195691. Derived from a Reactome SimpleEntity. This is a small compound
- NSDHL [endoplasmic reticulum membrane]: symbol species_194707; UniProt Q15738 NSDHL; Reactome R-HSA-194707; Reactome R-MMU-194707; Reactome R-RNO-194707; Reactome R-CFA-194707; Reactome R-BTA-194707; Reactome R-SSC-194707; Reactome R-DRE-194707. Derived from a Reactome EntityWithAccessionedSequence. This is a protein
- 4,4DMCHtOL [nuclear envelope]: symbol species_194681; CHEBI:17813; Reactome R-ALL-194681. Derived from a Reactome SimpleEntity. This is a small compound
- NADP+ [cytosol]: symbol species_29366; CHEBI:58349; Reactome R-ALL-29366. Derived from a Reactome SimpleEntity. This is a small compound
- SREBP1,2 [endoplasmic reticulum membrane]: symbol species_9756546; Reactome R-HSA-9756546; UniProt Q12772 SREBF2; UniProt P36956 SREBF1; Reactome R-MMU-9756546; Reactome R-RNO-9756546; Reactome R-CFA-9756546; Reactome R-BTA-9756546; Reactome R-SSC-9756546. Derived from a Reactome DefinedSet. This is a list of alternative entities, any of which can perform the given function
- PMVK [cytosol]: symbol species_191348; UniProt Q15126 PMVK; Reactome R-HSA-191348; Reactome R-MMU-191348; Reactome R-RNO-191348; Reactome R-CFA-191348; Reactome R-BTA-191348; Reactome R-SSC-191348; Reactome R-DRE-191348. Derived from a Reactome EntityWithAccessionedSequence. This is a protein
- CYP51A1 [endoplasmic reticulum membrane]: symbol species_194721; UniProt Q16850 CYP51A1; Reactome R-HSA-194721; Reactome R-MMU-194721; Reactome R-RNO-194721; Reactome R-CFA-194721; Reactome R-BTA-194721; Reactome R-SSC-194721; Reactome R-DRE-194721. Derived from a Reactome EntityWithAccessionedSequence. This is a protein
- TM7SF2 [endoplasmic reticulum membrane]: symbol species_194710; UniProt O76062 TM7SF2; Reactome R-HSA-194710; Reactome R-MMU-194710; Reactome R-RNO-194710; Reactome R-CFA-194710; Reactome R-BTA-194710; Reactome R-SSC-194710; Reactome R-DRE-194710. Derived from a Reactome EntityWithAccessionedSequence. This is a protein
- GPP [cytosol]: symbol species_191409; CHEBI:17211; Reactome R-ALL-191409. Derived from a Reactome SimpleEntity. This is a small compound
- PPi [cytosol]: symbol species_111294; CHEBI:33019; Reactome R-ALL-111294. Derived from a Reactome SimpleEntity. This is a small compound
- CHOL [endoplasmic reticulum membrane]: symbol species_193384; CHEBI:16113; Reactome R-ALL-193384. Derived from a Reactome SimpleEntity. This is a small compound
- presqualene monophosphate [cytosol]: symbol species_8952135; CHEBI:134117; Reactome R-ALL-8952135. Derived from a Reactome SimpleEntity. This is a small compound
- ATP [cytosol]: symbol species_113592; CHEBI:30616; Reactome R-ALL-113592. Derived from a Reactome SimpleEntity. This is a small compound
- 4MZYMOL [endoplasmic reticulum membrane]: symbol species_194723; CHEBI:63841; Reactome R-ALL-194723. Derived from a Reactome SimpleEntity. This is a small compound
- HMGCS1 [cytosol]: symbol species_191329; UniProt Q01581 HMGCS1; Reactome R-HSA-191329; Reactome R-MMU-191329; Reactome R-RNO-191329; Reactome R-CFA-191329; Reactome R-BTA-191329; Reactome R-SSC-191329; Reactome R-GGA-191329. Derived from a Reactome EntityWithAccessionedSequence. This is a protein
- MVA5PP [cytosol]: symbol species_191403; CHEBI:15899; Reactome R-ALL-191403. Derived from a Reactome SimpleEntity. This is a small compound
- statins [cytosol]: symbol species_9705575; Reactome R-ALL-9705575. Derived from a Reactome DefinedSet. This is a list of alternative entities, any of which can perform the given function
- CO2 [cytosol]: symbol species_113528; CHEBI:16526; Reactome R-ALL-113528. Derived from a Reactome SimpleEntity. This is a small compound
- IPPP [cytosol]: symbol species_191362; CHEBI:128769; Reactome R-ALL-191362. Derived from a Reactome SimpleEntity. This is a small compound
- MVK dimer [cytosol]: symbol species_191285; Reactome R-HSA-191285; UniProt Q03426 MVK; Reactome R-MMU-191285; Reactome R-RNO-191285; Reactome R-CFA-191285; Reactome R-BTA-191285; Reactome R-SSC-191285; Reactome R-DRE-191285. Derived from a Reactome Complex. Here is Reactomes nested structure for this complex: (2xQ03426). Reactome uses a nested structure for complexes, which cannot be fully represented in SBML Level 3 Version 1 core
- 4CZYMOL [endoplasmic reticulum membrane]: symbol species_194657; CHEBI:63844; Reactome R-ALL-194657. Derived from a Reactome SimpleEntity. This is a small compound
- DHCR24 [endoplasmic reticulum membrane]: symbol species_196414; UniProt Q15392 DHCR24; Reactome R-HSA-196414; Reactome R-MMU-196414; Reactome R-RNO-196414; Reactome R-CFA-196414; Reactome R-BTA-196414; Reactome R-SSC-196414; Reactome R-DRE-196414. Derived from a Reactome EntityWithAccessionedSequence. This is a protein
- 7-dehydroCHOL [endoplasmic reticulum membrane]: symbol species_6807057; CHEBI:17759; Reactome R-ALL-6807057. Derived from a Reactome SimpleEntity. This is a small compound
- NADPH [nuclear envelope]: symbol species_194725; CHEBI:16474; Reactome R-ALL-194725. Derived from a Reactome SimpleEntity. This is a small compound
- MVA5P [cytosol]: symbol species_191296; CHEBI:58146; Reactome R-ALL-191296. Derived from a Reactome SimpleEntity. This is a small compound
- NADH [cytosol]: symbol species_73473; CHEBI:57945; Reactome R-ALL-73473. Derived from a Reactome SimpleEntity. This is a small compound
- Ac-CoA [cytosol]: symbol species_76183; CHEBI:57288; Reactome R-ALL-76183. Derived from a Reactome SimpleEntity. This is a small compound
- 4C4MZYMOL [endoplasmic reticulum membrane]: symbol species_194735; CHEBI:63842; Reactome R-ALL-194735. Derived from a Reactome SimpleEntity. This is a small compound

Reactions
1. Cholesta-5,7,24-trien-3beta-ol is reduced to desmosterol: 7dhDESOL [endoplasmic reticulum membrane] + H+ [cytosol] + NADPH [cytosol] => NADP+ [cytosol] + DESMOL [endoplasmic reticulum membrane]
   catalyst: DHCR7 [endoplasmic reticulum membrane]
   Reactome R-HSA-196402, GO:0047598, EC 1.3.1.21, PMID 9465114, PMID 10329655
   Cholesta-5,7,24-trien-3beta-ol and NADPH + H+ react to form desmosterol and NADP+. This reaction is catalyzed by DHCR7, associated with the endoplasmic reticulum membrane. The biochemical details of the reaction are inferred from those of the reaction catalyzed by the well-studied rat enzyme (Bae et al. 1999).
2. Mevalonate is phosphorylated to mevalonate-5-phosphate: ATP [cytosol] + MVA [cytosol] => MVA5P [cytosol] + ADP [cytosol]
   catalyst: MVK dimer [cytosol]
   Reactome R-HSA-191380, GO:0004496, EC 2.7.1.36, PMID 1377680, PMID 14730012, PMID 11111075
   Mevalonate kinase (MK) catalyzes the phosphorylation of mevalonate to mevalonate-5-phosphate.
3. 4-carboxycholesta-8(9),24-dien-3beta-ol is decarboxylated and oxidized to form cholesta-8(9),24-dien-3-one (zymosterone): 4CZYMOL [endoplasmic reticulum membrane] + NAD+ [cytosol] => H+ [cytosol] + CO2 [cytosol] + NADH [cytosol] + ZYMONE [endoplasmic reticulum membrane]
   catalyst: NSDHL [endoplasmic reticulum membrane]
   Reactome R-HSA-194718, GO:0000252, EC 1.1.1.170, PMID 14506130, PMID 4401584, PMID 10710235
   4-carboxycholesta-8(9),24-dien-3beta-ol and NAD+ react to form zymosterone (cholesta-8(9),24-dien-3-one), CO2, and NADH + H+. This reaction occurs in the endoplasmic reticulum, catalyzed by NSDHL (Caldas and Herman 2003). Defects in this enzyme are associated with CHILD syndrome (Congenital Hemidysplasia with Ichthyosiform nevus and Limb Defects) (Konig et al. 2000), but cholesterol biosynthesis in cells and tissues from affceted individuals has not been characterized. Instead, the mechanism and stoichiometry of the reaction are inferred from biochemical studies of partially purified rat enzyme (Rahimtula and Gaylor 1972).
4. CYP51A1 demethylates LNSOL: 3 H+ [cytosol] + 3 O2 [cytosol] + LAN [endoplasmic reticulum membrane] + 3 NADPH [cytosol] => 3 NADP+ [cytosol] + HCOOH [cytosol] + 4,4DMCHtOL [endoplasmic reticulum membrane] + 4 H2O [cytosol]
   catalyst: CYP51A1 [endoplasmic reticulum membrane]
   Reactome R-HSA-194678, GO:0016712, EC 1.14.14.1, PMID 8619637, PMID 20149798, PMID 11969204, PMID 2007571, PMID 3771545
   Lanosterol 14-alpha demethylase (CYP51A1) catalyses oxidative C14-demethylation of lanosterol (LNSOL) to 4,4-dimethylcholesta-8(9),14,24-trien-3beta-ol (4,4DMCHOLtrienol). Although the reaction is annotated here as a single concerted event, studies with purified rat enzyme indicate that the methyl group is converted successively to an alcohol and an aldehyde before being released as formate (Stromstedt et al. 1996, Strushkevich et al. 2010).
5. GGPS1 hexamer transfers IPPP to GPP: IPPP [cytosol] + GPP [cytosol] => PPi [cytosol] + FAPP [cytosol]
   catalyst: holo-GGPS1 hexamer [cytosol]
   Reactome R-HSA-9717830, GO:0004337, EC 2.5.1.10, PMID 10026212, PMID 9741684, PMID 16684881
   Further condensation of an isopentenyl pyrophosphate (IPPP) with geranyl pyrophosphate (GPP) to form farnesyl pyrophosphate (FAPP) is catalyzed by the prenyltransferases FPP synthase and GGPP synthase (Kavanagh et al, 2006).
6. Reduction of desmosterol to cholesterol: H+ [cytosol] + DESMOL [endoplasmic reticulum membrane] + NADPH [cytosol] => NADP+ [cytosol] + CHOL [endoplasmic reticulum membrane]
   catalyst: DHCR24 [endoplasmic reticulum membrane]
   Reactome R-HSA-196417, GO:0050614, EC 1.3.1.72, PMID 11519011
   Desmosterol is reduced by NADPH + H+ to form cholesterol and NADP+, catalyzed by DHCR24 associated with the endoplasmic reticulum membrane.
7. ACAT2 condenses 2 Ac-CoA to form ACA-CoA: 2 Ac-CoA [cytosol] => ACA-CoA [cytosol] + H2O [cytosol] + CoA-SH [cytosol]
   catalyst: ACAT2 tetramer [cytosol]
   Reactome R-HSA-8848215, GO:0003985, EC 2.3.1.9, PMID 7911016, PMID 9380443
   Three human enzymes can utilise ketone bodies for energy production. Two mitochondrial enzymes function in ketolysis whereas a cytosolic enzyme is implicated in cytosolic cholesterol biosynthesis. Cytosolic acetyl-CoA acetyltransferase tetramer (ACAT2 tetramer) (Song et al. 1994) catalyses the condensation of two acetyl-CoA (Ac-CoA) molecules to form acetoacetyl-CoA (ACA-CoA). This is the first step in the biosynthesis of cholesterol (Fukao et al. 1997).